Category: Membrane associated progesterone receptor family
Organism: Homo sapiens
Source: HGNC, mainclass

Members (4):
- CYB5D2, NENF, PGRMC1, PGRMC2